Biosynthesis of citrulline in Lactobacillus plantarum subsp. plantarum

Organism: Lactobacillus plantarum subsp. plantarum (NCBI taxon 337330)
Biosynthetic class: other
Locus: X99978.2
Annotation: completeness unknown, quality questionable.

Compounds
- citrulline: C6H13N3O3, 175.0957 Da; SMILES C(C[C@@H](C(=O)O)N)CNC(=O)N; bioactivity: other (arginine metabolism); database ids pubchem:9750

Genes, in cluster order
- usg (CAB56842.1): hypothetical protein
- carB (CAB56843.1): carbamoyl-phosphate synthase large subunit. predicted role: biosynthetic, additional; domains ATP-grasp, Dala_Dala_lig_C, ATP-grasp_3; EC 6.3.5.5
- carA (CAA68238.2): carbamoyl-phosphate synthase small subunit. predicted role: biosynthetic, additional; EC 6.3.5.5
- argC (CAA68239.1): N-acetyl-gamma-glutamyl-phosphate reductase. predicted role: biosynthetic, additional; EC 1.2.1.38
- argJ (CAA68240.1): glutamate N-acetyltransferase. predicted role: biosynthetic, additional; EC 2.3.1.35
- argB (CAA68241.1): acetylglutamate kinase. predicted role: biosynthetic, additional; EC 2.7.2.8
- argD (CAA68242.1): acetylornithine aminotransferase. predicted role: biosynthetic, additional; domain order Aminotran_3; EC 2.6.1.11
- argF (CAA68243.1): anabolic ornithine carbamoyltransferase. predicted role: biosynthetic, additional; EC 2.1.3.3
- ccl (CAA68244.1)
- CAB56844.1
- dsg (CAA68245.1)

References: PMID 9098069, PMID 10852872, PMID 15864550